ripasudil
Type: synthetic organic, approved drug

Targets:
- protein kinase, cAMP-dependent, catalytic, alpha subunit [PRKACA] (inhibitor, inhibition; pIC50 5.7; human; PMID 24502505)
- Rho associated coiled-coil containing protein kinase 1 [ROCK1] (inhibitor, inhibition; pIC50 7.3; human; PMID 24502505)
- Rho associated coiled-coil containing protein kinase 2 [ROCK2] (inhibitor, inhibition; pIC50 7.7; human; PMID 24502505)